Candidate Homo sapiens genes, from OCR of the figure and alias matching: POMT1, POMT2, POMGNT1, FKRP

Caption: Genes affecting dystroglycan glycosylation associated with congenital muscular dystrophy. The O-mannose–linked glycans on α dystroglycan are comprised of linear chain of 4 carbohydrates. There are 6 genes known to cause congenital muscular dystrophy that alter the glycosylation of α dystroglycan. POMT1 and POMT2 are both required for the synthesis O-linked mannose to serines and threonines on the α dystroglycan protein, while POMGnT1 synthesizes the second linkage, β1,2GlcNAc, on the O-mannose chain. Three other genes, fukutin, fukutin-related protein (FKRP), and LARGE, also affect this pathway, although their function is not yet clear. NeuAc, N-acetylneuraminic acid (or sialic acid); Gal, Galactose; GlcNAc, N-acetylglucosamine; Man, Mannose.
Paper: The Dystroglycanopathies: The New Disorders of O-Linked Glycosylation. Paul T. Martin. Semin Pediatr Neurol. ;12(3):152-158. PMC2860379, F2
Pathway figure: Genes affecting dystroglycan glycosylation associated with congenital muscular dystrophy
